Glycan: (Gal)2 (GlcA)2 (GlcNAc)1 (Xyl)1 (Ser)1
KEGG glycan G00163

Properties
- Mass: 1011.8 (Ser)
- Composition: (Gal)2 (GlcA)2 (GlcNAc)1 (Xyl)1 (Ser)1

Reactions
- UDP-D-glucuronate + G00162 <=> UDP + G00163 (R05935, EC 2.4.1.225)
- UDP-N-acetyl-D-glucosamine + G00163 <=> UDP + G00164 (R05936, EC 2.4.1.224)

Pathways
- Glycosaminoglycan biosynthesis - heparan sulfate / heparin (map00534)
- Metabolic pathways (map01100)

Modules
- Glycosaminoglycan biosynthesis, heparan sulfate backbone (M00059)

Cross-references
- GlyTouCan: G74553IH
- JCGGDB: JCGG-STR007930
